Reaction: S-Adenosyl-L-methionine + Norajmaline <-> S-Adenosyl-L-homocysteine + Ajmaline (SABIO-RK)